Regulon: PIF3 regulon
Species: Arabidopsis thaliana
Database: PlantRegMap
Regulator gene: AT1G09530, phytochrome interacting factor 3

Targets (1):
- GUN5 (AT5G13630), magnesium-chelatase subunit chlH, chloroplast, putative / Mg-protoporphyrin IX chelatase, putative (CHLH): FunTFBS, literature, motif, motif_CE, motif_DGF (seedling)
